Pathway figure: Simplified schematic diagram of the basic circuitry and components involved with signaling from the ischemic myocardium into the central nervous system
Paper: C2 spinal cord stimulation induces dynorphin release from rat T4 spinal cord: potential modulation of myocardial ischemia-sensitive neurons. XiaoHui Ding, et al. Am J Physiol Regul Integr Comp Physiol. 2008 Nov;295(5):R1519-R1528. PMC2584856, F7

Caption: Simplified schematic diagram of the basic circuitry and components involved with signaling from the ischemic myocardium into the central nervous system. Localized ischemia activates cardiac ischemia-sensitive afferent neurons (CISAN) with cell bodies in the nodose ganglia (NG) and dorsal root ganglia (DRG) of spinal segments C1–C3 and T1–T6, respectively (, ). The CISAN also project to intrinsic cardiac ganglia (ICN) (, ). CISAN with cell bodies in DRG synapse in laminae I–V, VII, and X, where neurons of the spinothalamic tract (STT) are excited (red-colored pathway and solid black large•pathway). Some CISAN project directly into the brain stem (cell bodies located in NG), primarily at the nucleus tractus solitarius. As illustrated, CISAN contain different profiles of substance P (SP), neurokinin A (NKA), calcitonin gene-related peptide (CGRP), and “other” putative neurotransmitters. These are presumably released at the dorsal horn sites to activate STT neurons, especially during cardiac stress. These nociceptive reflex pathways can be modulated by site-specific electrical stimuli delivered to either the spinal cord or vagus (LVS) nerves. The centrally derived neuromodulation of nociceptive pathways, evoked from LVS or high cervical SCS electrical stimulation (represented by thunderbolt), can arise from pathways involving propriospinal neurons (PSN) {1}, interneurons {2}, or from brain stem sites either on STT or via PSN {3}, to release neurotransmitters (e.g., dynorphin, DYN) to modulate the myocardial ischemia stress-induced release of SP from CISAN.
